Mesenchymal stem cell characteristics and activities in tumor suppression
Recent Advances on Drug-Loaded Mesenchymal Stem Cells With Anti-neoplastic Agents for Targeted Treatment of Cancer. Amirhesam Babajani, et al. Front Bioeng Biotechnol. 2020;8:748. PMC7390947, F2

Mesenchymal stem cell characteristics and activities in tumor suppression. (1) Mesenchymal stem cells express several surface molecules that have a pivotal role in their homing to tumor sites. These surface molecules are important during MSC adhesion to different cell types; for example, MSCs express connexin 43 on their membrane, which plays an important role in MSC adhesion to endothelial cells. (2) Tumor cells are able to produce several growth factors, for example, vascular endothelial growth factor, which stimulates new vessel formation and angiogenesis. Mesenchymal stem cells inhibit tumor angiogenesis by reducing the secretion of these growth factors and inducing apoptosis and/or cell cycle arrest in endothelial cells. (3) During and after tumor formation, tumor cells undergo uncontrolled proliferation. Mesenchymal stem cells inhibit tumor cell proliferation by decreasing the expression of positive regulators of cell cycle and/or regulating cell cycle inhibitory genes. (4) Mesenchymal stem cells can increase tumor cell apoptosis either by up-regulating death receptors expression (extrinsic pathway of apoptosis) or stimulating intrinsic pathway of apoptosis. (5) Mesenchymal stem cells inhibit tumor metastasis by decreasing tumor cell motility in the primary site of a tumor. (6) Decreasing permeability of lymphatic or blood vessels for circulating tumor cells. (7) Early after carcinogen exposure, the initial inflammatory response is started, which recruits other innate immune cells from nearby capillaries. Mesenchymal stem cells affect different types of immune cells in the site of inflammation and modulate the immune response, which results in tumor inhibition. Mesenchymal stem cells decrease the amount of M2 phenotype macrophages (which promote tumor tolerance and angiogenesis through secretion of VEGF, TGF-β, and other soluble factors) and induce more regulatory T cells (which are produced during the active phase of immune response and limit the strong immune response by CD4+ and CD8+ cells and as a result prevent damage to the host tissue) to enter the inflammatory site.

Text mining of the figure suggests these Homo sapiens genes: VEGFD, VEGFB, PGF, VEGFA, VEGFC, CD8A, CD8B
